MNXR149821: acetyl-phosphate methylamine:thioredoxin disulfide

Reaction: methylamine + acetyl phosphate + trdox = sarcosine + Thioredoxin + phosphate
Not balanced or not checked.
Compounds:
- methylamine (MNXM255; chebi:59338), CH6N, charge 1, SMILES [H]C([H])([H])[N+]([H])([H])[H]
- acetyl phosphate (MNXM280; chebi:22191), C2H3O5P, charge -2, SMILES CC(=O)OP(=O)([O-])[O-]
- trdox (MNXM729079; seedM:cpd11420), C10H13N4O4S2*4, charge 1, SMILES [*][NH2+][C@H]1CSSC[C@@H](C([*])=O)NC(=O)[C@H]([*])NC(=O)[C@H]([*])NC1=O
- sarcosine (MNXM300; chebi:57433), C3H7NO2, charge 0, SMILES C[NH2+]CC(=O)[O-]
- Thioredoxin (MNXM741334; keggC:C00342), C10H14N4O4S2*4, charge 0, SMILES [*]N[C@@H](CS)C(=O)N[C@@H]([*])C(=O)N[C@@H]([*])C(=O)N[C@@H](CS)C([*])=O
- phosphate (MNXM9; chebi:43474), HO4P, charge -2, SMILES [H]OP(=O)([O-])[O-]
EC numbers: 1.21.4.3 (sarcosine reductase)

The same reaction in each source database:
- ModelSEED rxn07208 (acetyl-phosphate methylamine:thioredoxin disulfide; oxidoreductase(N-methylglycine-forming)): Methanamine + Acetylphosphate + trdox = Phosphate + Sarcosine + trdrd
